Reaction: Kdo8N-lipid (A) (MNXM11942) + ACP (MNXM740696) = Kdo8N-lipid IV(A) with laurate (MNXM11944) + myristoyl-[acyl-carrier protein] (MNXM728548)
Not balanced or not checked.
Compounds:
- Kdo8N-lipid (A) (MNXM11942; seedM:cpd17022)
- ACP (MNXM740696; seedM:cpd11493)
- Kdo8N-lipid IV(A) with laurate (MNXM11944; seedM:cpd17024)
- myristoyl-[acyl-carrier protein] (MNXM728548; chebi:50651), C14H27OS*, charge 0, SMILES [*]SC(=O)CCCCCCCCCCCCC

The same reaction in each source database:
- ModelSEED: Myristoyl-ACP + Kdo8N-lipid IV(A) with laurate = ACP + Kdo8N-lipid (A)

Names: Endotoxin Synthesis (myristoyl transferase); EDTXS6

Source identifiers: ModelSEED rxn13696
MetaNetX MNXR137650
